# Parishin B
KEGG compound C17465

Properties:
- Formula: C32H40O19
- Exact mass: 728.2164
- Mol weight: 728.65

Cross-references:
- PubChem: 96023813
- ChEBI: 81108
- NIKKAJI: J737.406B
